M(IP)2C (cpd27454) in ModelSEED biochemistry

formula C38H71NO26P2R, charge -1, mass 1357.0; SMILES *C(=O)C(O)[NH2+][C@@H](COP(=O)([O-])O[C@@H]1[C@H](O)[C@H](O)[C@@H](O)[C@H](O)[C@H]1O[C@@H]1O[C@H](CO)[C@@H](OP(=O)([O-])O[C@@H]2[C@H](O)[C@H](O)[C@@H](O)[C@H](O)[C@H]2O)[C@H](O)[C@@H]1O)[C@H](O)[C@H](O)CCCCCCCCCCCCCC

Synonyms: MIP2C; a mannose-(inositol phosphate)2-ceramide; a mannosyl-diphosphoinositol-(2'R)-2'-hydroxyphytoceramide; a mannosyl-diphosphoinositol-alpha-hydroxyphytoceramide; a mannosyl-diphosphoinositol-ceramide; an inositol-phospho-mannosyl-inositol-phospho-alpha-hydroxyphytoceramide; mannose-(inositol phosphate)2-ceramide; mannosyl-diinositol-phosphorylceramide

MetaCyc MIP2C

Formed in:
- H+ + Inositol-Phosphates + MIPC <=> H2O + M(IP)2C (rxn26750, EC 2.4.1.-)
- L-1-phosphatidyl-inositols + MIPC <=> 1,2-Diacyl-sn-glycerol + M(IP)2C (rxn47905)
Consumed in:
- H2O + M(IP)2C <=> H+ + Alpha-hydroxyphytoceramides + phosphoinositol-beta-mannoside-phosphoinositol (rxn45253)